One subsystem of Dias2019 - GSM model of S. pneumoniae R6 (BioModels BIOMD0000001090), a genome-scale metabolic model of Streptococcus pneumoniae R6: 12 reactions and 14 genes.

1. Phosphoenolpyruvate+UDP-N-acetyl-alpha-D-glucosamine=>UDP-N-acetyl-3-(1-carboxyvinyl)-D-glucosamine+Orthophosphate, EC 2.5.1.7
   Phosphoenolpyruvate + UDP-N-acetyl-alpha-D-glucosamine → Orthophosphate + UDP-N-acetyl-3-(1-carboxyvinyl)-D-glucosamine  (cytoplasmic)
   Genes: murA or murZ

2. UDP-N-acetyl-3-(1-carboxyvinyl)-D-glucosamine+NADPH+H+=>UDP-N-acetylmuramate+NADP+, EC 1.1.1.158
   H+ + UDP-N-acetyl-3-(1-carboxyvinyl)-D-glucosamine + NADPH → UDP-N-acetylmuramate + NADP+  (cytoplasmic)
   Genes: murB

3. UDP-N-acetylmuramate+NAD+=>UDP-N-acetyl-3-(1-carboxyvinyl)-D-glucosamine+NADH+H+, EC 1.1.1.158
   UDP-N-acetylmuramate + NAD+ → NADH + H+ + UDP-N-acetyl-3-(1-carboxyvinyl)-D-glucosamine  (cytoplasmic)
   Genes: murB

4. ATP+UDP-N-acetylmuramate+L-Alanine=>ADP+Orthophosphate+UDP-N-acetylmuramoyl-L-alanine, EC 6.3.2.8
   UDP-N-acetylmuramate + ATP + L-Alanine → Orthophosphate + UDP-N-acetylmuramoyl-L-alanine + ADP  (cytoplasmic)
   Genes: murC

5. ATP+UDP-N-acetylmuramoyl-L-alanine+D-Glutamate=>ADP+Orthophosphate+UDP-N-acetylmuramoyl-L-alanyl-D-glutamate, EC 6.3.2.9
   ATP + D-Glutamate + UDP-N-acetylmuramoyl-L-alanine → UDP-N-acetylmuramoyl-L-alanyl-D-glutamate + Orthophosphate + ADP  (cytoplasmic)
   Genes: murD

6. ATP+UDP-N-acetylmuramoyl-L-alanyl-D-glutamate+L-Lysine=>ADP+Orthophosphate+UDP-N-acetylmuramoyl-L-alanyl-gamma-D-glutamyl-L-lysine, EC 6.3.2.7
   UDP-N-acetylmuramoyl-L-alanyl-D-glutamate + ATP + L-Lysine → Orthophosphate + ADP + UDP-N-acetylmuramoyl-L-alanyl-gamma-D-glutamyl-L-lysine  (cytoplasmic)
   Genes: murE

7. ATP+UDP-N-acetylmuramoyl-L-alanyl-gamma-D-glutamyl-L-lysine+D-Alanyl-D-alanine=>ADP+Orthophosphate+UDPMurAc(oyl-L-Ala-D-gamma-Glu-L-Lys-D-Ala-D-Ala), EC 6.3.2.10
   ATP + D-Alanyl-D-alanine + UDP-N-acetylmuramoyl-L-alanyl-gamma-D-glutamyl-L-lysine → Orthophosphate + ADP + UDPMurAc(oyl-L-Ala-D-gamma-Glu-L-Lys-D-Ala-D-Ala)  (cytoplasmic)
   Genes: murF

8. UDPMurAc(oyl-L-Ala-D-gamma-Glu-L-Lys-D-Ala-D-Ala)+di-trans,poly-cis-Undecaprenylphosphate<=>UMP+MurAc(oyl-L-Ala-D-gamma-Glu-L-Lys-D-Ala-D-Ala)-diphospho-undecaprenol, EC 2.7.8.13
   di-trans,poly-cis-Undecaprenyl phosphate + UDPMurAc(oyl-L-Ala-D-gamma-Glu-L-Lys-D-Ala-D-Ala) ⇌ MurAc(oyl-L-Ala-D-gamma-Glu-L-Lys-D-Ala-D-Ala)-diphospho-undecaprenol + UMP  (cytoplasmic)
   Genes: mraY

9. MurAc(oyl-L-Ala-D-gamma-Glu-L-Lys-D-Ala-D-Ala)-diphospho-undecaprenol+UDP-N-acetyl-alpha-D-glucosamine<=>Undecaprenyl-diphospho-N-acetylmuramoyl-(N-acetylglucosamine)-L-alanyl-gamma-D-glutamyl-L-lysyl-D-alanyl-D-alanine+UDP, EC 2.4.1.227
   MurAc(oyl-L-Ala-D-gamma-Glu-L-Lys-D-Ala-D-Ala)-diphospho-undecaprenol + UDP-N-acetyl-alpha-D-glucosamine ⇌ Undecaprenyl-diphospho-N-acetylmuramoyl-(N-acetylglucosamine)-L-alanyl-gamma-D-glutamyl-L-lysyl-D-alanyl-D-alanine + UDP  (cytoplasmic)
   Genes: murG

10. 2Undecaprenyl-diphospho-N-acetylmuramoyl-(N-acetylglucosamine)-L-alanyl-gamma-D-glutamyl-L-lysyl-D-alanyl-D-alanine=>di-trans,poly-cis-Undecaprenyldiphosphate+[GlcNAc-(1->4)-Mur2Ac(oyl-L-Ala-g-D-Glu-L-Lys-D-Ala-D-Ala)]n-diphosphoundecaprenol, EC 2.4.1.129
   2 Undecaprenyl-diphospho-N-acetylmuramoyl-(N-acetylglucosamine)-L-alanyl-gamma-D-glutamyl-L-lysyl-D-alanyl-D-alanine → [GlcNAc-(1->4)-Mur2Ac(oyl-L-Ala-g-D-Glu-L-Lys-D-Ala-D-Ala)]n-diphosphoundecaprenol + di-trans,poly-cis-Undecaprenyl diphosphate  (cytoplasmic)
   Genes: pbp1b or pbpA or pbp2a

11. di-trans,poly-cis-Undecaprenyldiphosphate+H2O=>di-trans,poly-cis-Undecaprenylphosphate+Orthophosphate, EC 3.6.1.27
   H2O + di-trans,poly-cis-Undecaprenyl diphosphate → Orthophosphate + di-trans,poly-cis-Undecaprenyl phosphate  (cytoplasmic)
   Genes: uppP

12. ATP+2D-Alanine=>ADP+Orthophosphate+D-Alanyl-D-alanine, EC 6.3.2.4
   2 D-Alanine + ATP → Orthophosphate + ADP + D-Alanyl-D-alanine  (cytoplasmic)
   Genes: ddl

Genes: murG, mraY, murB, uppP, murA, murZ, ddl, murE, murD, murC, murF, pbp1b, pbpA, pbp2a

Subsystem: Peptidoglycan biosynthesis